# STARD10, StAR-related lipid transfer (START) domain containing 10 (Macaca mulatta)

Lipid-related gene in the LIPID MAPS Proteome Database (LMP014927). Gene ID 718503. UniProt F6YVZ5.

Alternate names: StAR-related lipid transfer (START) domain containing 10; PCTP-like protein;
Map Location: chromosome:14
Similarity: Contains START domain.
GO function: lipid binding (IEA)
Domains: START-like domain; START_lipid-bd_dom